Organism: Homo sapiens

Regulation collected from pathway and interaction resources:
1. FOXP3 (Forkhead box protein P3) regulates transcription of [this gene product] [HTRIdb; PMID 20554955]

Intercellular roles and location: intracellular, transmembrane

Target: CSGALNACT1
Identifier: Q8TDX6
Protein name: Chondroitin sulfate N-acetylgalactosaminyltransferase 1